Ortholog: MFS transporter, SP family, solute carrier family 2 (facilitated glucose transporter), member 8
KEGG ortholog K08145
Symbol: SLC2A8, GLUT8

Functional classification
- KEGG Orthology (KO) > Brite Hierarchies > Protein families: signaling and cellular processes > Transporters
- Transporters > Solute carrier family (SLC) > SLC2: Facilitative GLUT transporter
- Transporters > Major facilitator superfamily (MFS) > Sugar transporters > Sugar porter (SP) family

Genes in model organisms
- Homo sapiens (human): SLC2A8
- Mus musculus (house mouse): Slc2a8
- Rattus norvegicus (rat): Slc2a8
- Danio rerio (zebrafish): slc2a8

Cross-references
- GO: 0005355
- TC: 2.A.1.1.46

References
- Doege H et al. GLUT8, a novel member of the sugar transport facilitator family with glucose transport activity. J Biol Chem 275:16275-80 (2000) doi:10.1074/jbc.275.21.16275
